5'-Phosphodinucleotide (cpd12274) in ModelSEED biochemistry

formula C10H15O13P2R2, charge -3, mass 408.0; SMILES *[C@@H]1O[C@H](COP(=O)([O-])O[C@H]2[C@@H](O)[C@H](*)O[C@@H]2COP(=O)([O-])[O-])[C@@H](O)[C@H]1O

Synonyms: Diribonucleotide; a diribonucleotide

KEGG C03236; MetaCyc Diribonucleotide

Formed in:
- 2 H2O + RNASE-R-DEGRADATION-SUBSTRATE-RNA <=> 5'-Phosphodinucleotide + 2 Nucleoside-Monophosphates (rxn48036)
- H2O + RNASE-R-DEGRADATION-SUBSTRATE-RNA <=> 5'-Phosphodinucleotide + Nucleoside-Monophosphates (rxn59812)